RHEA:68644: (2E)-geranyl diphosphate = alpha-thujene + diphosphate

Left side:
- (2E)-geranyl diphosphate [geranyl diphosphate(3−)]: CHEBI:58057; formula C10H17O7P2, charge -3; SMILES CC(C)=CCC/C(C)=C/COP(=O)([O-])OP(=O)([O-])[O-]
Right side:
- alpha-thujene [α-thujene]: CHEBI:50031; formula C10H16, charge 0; SMILES CC1=CCC2(C(C)C)CC12
- diphosphate [diphosphate(3−)]: CHEBI:33019; formula HO7P2, charge -3; SMILES O=P([O-])([O-])OP(=O)([O-])O
Reaction SMILES (left to right): CC(C)=CCC/C(C)=C/COP(=O)([O-])OP(=O)([O-])[O-]>>CC1=CCC2(C(C)C)CC12.O=P([O-])([O-])OP(=O)([O-])O
Status: approved, chemically balanced.
Comment: Published in: Chang Y.-T. and Chu F.-H. Molecular cloning and characterization of monoterpene synthases from Litsea cubeba (Lour.) Persoon. Tree Genet. Genom. (2011) 7:835–844 DOI: 10.1007/s11295-011-0377-3

Enzymes curated in Swiss-Prot (2 proteins, 1 organisms):
- Litsea cubeba (Aromatic litsea) (Laurus cubeba): TPS2, Alpha-thujene synthase, chloroplastic (G0Y7D2; physiological direction left-to-right; experimental); TPS3, Alpha-thujene synthase TPS3, chloroplastic (G0Y7D3; physiological direction left-to-right; experimental)
